Organism: Homo sapiens
Source: CollecTRI2
Regulator class: other regulator or complex
Content: signed links from curated resources and from text mining of abstracts (ExTRI2); counts in brackets are statements of an increase or a decrease

Activated targets (1):
- ICAM1 (intercellular adhesion molecule 1): GOA

Regulator: RDX (radixin)
